N-glycan degradation: reactions of human microbiome metabolites

Source: MiMeDB, the Microbial Metabolites Database

Reactions (main precursor => main product):
Water => D-Mannose; enzyme: mannosidase, alpha, class 2C, member 1; type: alpha-mannosidase; found in 1 microbe; source VMH
Water => D-Mannose; enzyme: mannosidase, alpha, class 2B, member 1; type: alpha-mannosidase, lysosomal; found in 1 microbe; source VMH
Water => N-Acetyl-D-glucosamine; enzyme: mannosidase, beta A, lysosomal; type: beta-mannosidase, lysosomal; source VMH